NPAS2 (neuronal PAS domain protein 2)
Homo sapiens, TRRUST v2

Content: regulatory links found by sentence-based text mining and checked by hand

Targets, direction not stated (4):
- PER2 (period circadian regulator 2): PMID 17660446
- CRY1 (cryptochrome circadian regulator 1): PMID 17660446
- CRY2 (cryptochrome circadian regulator 2): PMID 17660446
- PER1 (period circadian regulator 1): PMID 17660446
